Relations of Homo sapiens MIR4709 in Comparative Toxicogenomics Database, through Pathway Commons

MIR4709 is affected by paraquat [PMID 28619522].